Carotenoid biosynthesis in an organism that the file does not name
Subsystem of OptFlux repository model iCyn731, a genome-scale metabolic model of an organism that the file does not name. It holds 16 reactions and 7 genes.
The model file names no subsystems; reactions are grouped by the subsystem or pathway that their identifiers have in BiGG, VMH, KEGG or MetaCyc, so a group may be only a fragment of its pathway.

- 2 Geranylgeranyl diphosphate -> PPi + Prephytoene diphosphate in the cytosol. Geranylgeranyl-diphosphate:geranylgeranyl-diphosphate (EC 2.5.1.32), encoded by Cyan7425_4189.
- Prephytoene diphosphate -> PPi + Phytoene in the cytosol. prephytoene diphosphate:geranylgeranyl-diphosphate (EC 2.5.1.32), encoded by Cyan7425_4189.
- NAD + Phytoene -> NADH + H+ + Phytofluene in the cytosol. phytoene desaturase, encoded by Cyan7425_4188.
- NAD + Phytofluene -> NADH + H+ + zeta-Carotene in the cytosol. phytofluene desaturase, encoded by Cyan7425_4188.
- O2 + H+ + NADPH + zeta-Carotene -> 2 H2O + NADP + Neurosporene in the cytosol. carotene desaturase (NADP+ dependent) (EC 1.3.5.6, 1.3.99.26, 1.3.99.28), encoded by Cyan7425_3736 or Cyan7425_3176.
- O2 + H+ + NADPH + Neurosporene -> 2 H2O + NADP + Lycopene in the cytosol. neurosporene desaturase (nadp dependent) (EC 1.3.5.6, 1.3.99.26, 1.3.99.30), encoded by Cyan7425_3736 or Cyan7425_3176.
- Lycopene -> gamma-Carotene in the cytosol. rxn03646 (EC 5.5.1.19), encoded by Cyan7425_1974 and Cyan7425_1722.
- 2 H+ + gamma-Carotene + 2 H2CO3 + GDP-L-fucose -> H2O + 1.5 O2 + GDP + (2'S)-Deoxymyxol 2'-(2,4-di-O-methyl-alpha-L-fucoside) in the cytosol. rxn07643, no gene assigned.
- 0.5 O2 + (2'S)-Deoxymyxol 2'-(2,4-di-O-methyl-alpha-L-fucoside) -> (3R,2'S)-Myxol 2'-(2,4-di-O-methyl-alpha-L-fucoside) in the cytosol. rxn07385 (EC 1.14.13.-), encoded by Cyan7425_1008.
- O2 + NADH + H+ + Neurosporene -> 2 H2O + NAD + Lycopene in the cytosol. neurosporene desaturase (EC 1.3.5.6, 1.3.99.26, 1.3.99.30), encoded by Cyan7425_3736 or Cyan7425_3176.
- O2 + NADH + H+ + zeta-Carotene -> 2 H2O + NAD + Neurosporene in the cytosol. carotene desaturase (EC 1.3.5.6, 1.3.99.26, 1.3.99.28), encoded by Cyan7425_3176 or Cyan7425_3736.
- NADP + Phytofluene -> H+ + NADPH + zeta-Carotene in the cytosol. phytofluene desaturase (nadp dependent), encoded by Cyan7425_4188.
- NADP + Phytoene -> H+ + NADPH + Phytofluene in the cytosol. phytoene desaturase (nadp depedent), encoded by Cyan7425_4188.
- O2 + H+ + NADPH + beta-Carotene -> H2O + NADP + beta-Cryptoxanthin in the cytosol. beta-carotene hydroxylase (EC 1.14.13.-), encoded by Cyan7425_1008.
- O2 + H+ + NADPH + beta-Cryptoxanthin -> H2O + NADP + Zeaxanthin in the cytosol. beta-carotene hydroxylase (EC 1.14.13.-), encoded by Cyan7425_1008.
- beta-Carotene -> Echinenone in the cytosol. rxn03648, no gene assigned.

Genes: Cyan7425_4189, Cyan7425_1974, Cyan7425_1722, Cyan7425_1008, Cyan7425_4188, Cyan7425_3736, Cyan7425_3176